Pathway: glycolysis
Organism: Brugia malayi (Filarial nematode worm)

Class: Carbohydrate degradation

Sub-pathway: D-glyceraldehyde 3-phosphate and glycerone phosphate from D-glucose
Step 1 of 4: Hexokinase, gene Bm4678, UniProt A0A0K0JFP3, EC 2.7.1.1
  a D-hexose + ATP => a D-hexose 6-phosphate + ADP + H(+) [RHEA:22740] PMID:18499511
  D-mannose + ATP => D-mannose 6-phosphate + ADP + H(+) [RHEA:11028] PMID:18499511
  D-fructose + ATP => D-fructose 6-phosphate + ADP + H(+) [RHEA:16125] PMID:18499511
  D-glucose + ATP => D-glucose 6-phosphate + ADP + H(+) [RHEA:17825] PMID:18499511
  Regulation: Activated by glucose-6-phosphate. Inhibited by N-acetylglucosamine, glucosamine, mannoheptulose and ADP.
  Function: Active against glucose, fructose, mannose, maltose and galactose.
  Evidence for the pathway: experimental (PMID:18499511)

Sub-pathway: pyruvate from D-glyceraldehyde 3-phosphate
Step 1 of 5: Glyceraldehyde-3-phosphate dehydrogenase, gene G3PD, UniProt P48812, EC 1.2.1.12
  D-glyceraldehyde 3-phosphate + phosphate + NAD(+) = (2R)-3-phospho-glyceroyl phosphate + NADH + H(+) [RHEA:10300]
  Location: Cytoplasm
Step 3 of 5: 2,3-bisphosphoglycerate-independent phosphoglycerate mutase, gene ipgm-1, UniProt Q4VWF8, EC 5.4.2.12
  (2R)-2-phosphoglycerate = (2R)-3-phosphoglycerate [RHEA:15901] PMID:15234973, PMID:17897734
  Cofactors: Mg(2+), Mn(2+)
  Regulation: Activity is not affected by 2,3-bisphosphoglycerate.
  Function: Catalyzes the interconversion of 2-phosphoglycerate and 3-phosphoglycerate.
  Evidence for the pathway: curator inference (PMID:15234973)
